Left side:
- UTP [UTP(4−)]: CHEBI:46398; formula C9H11N2O15P3, charge -4; SMILES O=c1ccn([C@@H]2O[C@H](COP(=O)([O-])OP(=O)([O-])OP(=O)([O-])[O-])[C@@H](O)[C@H]2O)c(=O)[nH]1
- NH4(+) [ammonium]: CHEBI:28938; formula H4N, charge 1; SMILES [NH4+]
- ATP [ATP(4−)]: CHEBI:30616; formula C10H12N5O13P3, charge -4; SMILES Nc1ncnc2c1ncn2[C@@H]1O[C@H](COP(=O)([O-])OP(=O)([O-])OP(=O)([O-])[O-])[C@@H](O)[C@H]1O
Right side:
- CTP [CTP(4−)]: CHEBI:37563; formula C9H12N3O14P3, charge -4; SMILES Nc1ccn([C@@H]2O[C@H](COP(=O)([O-])OP(=O)([O-])OP(=O)([O-])[O-])[C@@H](O)[C@H]2O)c(=O)n1
- ADP [ADP(3−)]: CHEBI:456216; formula C10H12N5O10P2, charge -3; SMILES Nc1ncnc2c1ncn2[C@@H]1O[C@H](COP(=O)([O-])OP(=O)([O-])[O-])[C@@H](O)[C@H]1O
- phosphate [hydrogenphosphate]: CHEBI:43474; formula HO4P, charge -2; SMILES O=P([O-])([O-])O
- 2 x H(+) [hydron]: CHEBI:15378; formula H, charge 1; SMILES [H+]
Reaction SMILES (left to right): O=C1C=CN([C@@H]2O[C@H](COP(=O)([O-])OP(=O)([O-])OP(=O)([O-])[O-])[C@@H](O)[C@H]2O)C(=O)N1.[H][N+]([H])([H])[H].NC1=NC=NC2=C1N=CN2[C@@H]1O[C@H](COP(=O)([O-])OP(=O)([O-])OP(=O)([O-])[O-])[C@@H](O)[C@H]1O>>NC1=NC(=O)N([C@@H]2O[C@H](COP(=O)([O-])OP(=O)([O-])OP(=O)([O-])[O-])[C@@H](O)[C@H]2O)C=C1.NC1=NC=NC2=C1N=CN2[C@@H]1O[C@H](COP(=O)([O-])OP(=O)([O-])[O-])[C@@H](O)[C@H]1O.O=P([O-])([O-])O.[H+].[H+]
Status: approved, chemically balanced.

- Escherichia coli (strain ATCC 8739 / DSM 1576 / NBRC 3972 / NCIMB 8545 / WDCM 00012 / Crooks): pyrG, CTP synthase (B1IU61; by sequence model)
- Escherichia coli (strain K12 / DH10B): pyrG, CTP synthase (B1XDJ0; by sequence model)
- Escherichia coli (strain K12 / MC4100 / BW2952): pyrG, CTP synthase (C4ZZT3; by sequence model)
- Escherichia coli (strain SE11): pyrG, CTP synthase (B6I6H6; by sequence model)
- Escherichia coli (strain SMS-3-5 / SECEC): pyrG, CTP synthase (B1LQB3; by sequence model)
- Escherichia coli (strain UTI89 / UPEC): pyrG, CTP synthase (Q1R7R3; by sequence model)
- Escherichia coli O127:H6 (strain E2348/69 / EPEC): pyrG, CTP synthase (B7UHJ6; by sequence model)
- Escherichia coli O139:H28 (strain E24377A / ETEC): pyrG, CTP synthase (A7ZQM3; by sequence model)
- Escherichia coli O157:H7: pyrG, CTP synthase (P0A7E7; by sequence model)
- Escherichia coli O157:H7 (strain EC4115 / EHEC): pyrG, CTP synthase (B5Z3E4; by sequence model)
- Escherichia coli O17:K52:H18 (strain UMN026 / ExPEC): pyrG, CTP synthase (B7N716; by sequence model)
- Escherichia coli O1:K1 / APEC: pyrG, CTP synthase (A1AEW8; by sequence model)
- Escherichia coli O45:K1 (strain S88 / ExPEC): pyrG, CTP synthase (B7MLA1; by sequence model)
- Escherichia coli O6:H1 (strain CFT073 / ATCC 700928 / UPEC): pyrG, CTP synthase (P0A7E6; by sequence model)
- Escherichia coli O6:K15:H31 (strain 536 / UPEC): pyrG, CTP synthase (Q0TE79; by sequence model)
- Escherichia coli O7:K1 (strain IAI39 / ExPEC): pyrG, CTP synthase (B7NV70; by sequence model)
- Escherichia coli O8 (strain IAI1): pyrG, CTP synthase (B7LXJ6; by sequence model)
- Escherichia coli O81 (strain ED1a): pyrG, CTP synthase (B7MZ76; by sequence model)
- Escherichia coli O9:H4 (strain HS): pyrG, CTP synthase (A8A3R5; by sequence model)
- Escherichia fergusonii (strain ATCC 35469 / DSM 13698 / CCUG 18766 / IAM 14443 / JCM 21226 / LMG 7866 / NBRC 102419 / NCTC 12128 / CDC 0568-73): pyrG, CTP synthase (B7LWP4; by sequence model)
- Fibrobacter succinogenes (strain ATCC 19169 / S85): pyrG, CTP synthase (Q939R0; by sequence model)
- Flavobacterium johnsoniae (strain ATCC 17061 / DSM 2064 / JCM 8514 / BCRC 14874 / CCUG 350202 / NBRC 14942 / NCIMB 11054 / UW101) (Cytophaga johnsonae): pyrG, CTP synthase (A5FHA4; by sequence model)
- Flavobacterium psychrophilum (strain ATCC 49511 / DSM 21280 / CIP 103535 / JIP02/86): pyrG, CTP synthase (A6H0U1; by sequence model)
- Francisella philomiragia subsp. philomiragia (strain ATCC 25017 / CCUG 19701 / FSC 153 / O#319-036): pyrG, CTP synthase (B0U0L7; by sequence model)
- Francisella tularensis subsp. holarctica (strain FTNF002-00 / FTA): pyrG, CTP synthase (A7ND08; by sequence model)
- Francisella tularensis subsp. holarctica (strain LVS): pyrG, CTP synthase (Q2A2S0; by sequence model)
- Francisella tularensis subsp. holarctica (strain OSU18): pyrG, CTP synthase (Q0BLA3; by sequence model)
- Francisella tularensis subsp. mediasiatica (strain FSC147): pyrG, CTP synthase (B2SFK1; by sequence model)
- Francisella tularensis subsp. novicida (strain ATCC 15482 / CCUG 33449 / U112): pyrG, CTP synthase (A0Q4L3; by sequence model)
- Francisella tularensis subsp. tularensis (strain FSC 198): pyrG, CTP synthase (Q14J73; by sequence model)
- Francisella tularensis subsp. tularensis (strain SCHU S4 / Schu 4): pyrG, CTP synthase (Q5NHS1; by sequence model)
- Francisella tularensis subsp. tularensis (strain WY96-3418): pyrG, CTP synthase (A4IZP3; by sequence model)
- Frankia casuarinae (strain DSM 45818 / CECT 9043 / HFP020203 / CcI3): pyrG, CTP synthase (Q2J878; by sequence model)
- Gallus gallus (Chicken): CTPS2, CTP synthase 2 (Q5F3Z1; physiological direction left-to-right; by similarity)
- Geobacillus kaustophilus (strain HTA426): pyrG, CTP synthase (Q5KUG2; by sequence model)
- Geobacter metallireducens (strain ATCC 53774 / DSM 7210 / GS-15): pyrG, CTP synthase (Q39W62; by sequence model)
- Geobacter sulfurreducens (strain ATCC 51573 / DSM 12127 / PCA): pyrG, CTP synthase (Q74BY3; by sequence model)
- Geotalea daltonii (strain DSM 22248 / JCM 15807 / FRC-32) (Geobacter daltonii): pyrG, CTP synthase (B9M9Q5; by sequence model)
- Geotalea uraniireducens (strain Rf4) (Geobacter uraniireducens): pyrG, CTP synthase (A5G5T3; by sequence model)
- Glaesserella parasuis serovar 5 (strain SH0165) (Haemophilus parasuis): pyrG, CTP synthase (B8F5Q9; by sequence model)
- Gloeobacter violaceus (strain ATCC 29082 / PCC 7421): pyrG, CTP synthase (Q7NKF4; by sequence model)
- Gloeothece citriformis (strain PCC 7424) (Cyanothece sp. (strain PCC 7424)): pyrG, CTP synthase (B7KF08; by sequence model)
- Gluconacetobacter diazotrophicus (strain ATCC 49037 / DSM 5601 / CCUG 37298 / CIP 103539 / LMG 7603 / PAl5): pyrG, CTP synthase (A9HJ81; by sequence model)
- Gluconobacter oxydans (strain 621H) (Gluconobacter suboxydans): pyrG, CTP synthase (Q5FNN2; by sequence model)
- Granulibacter bethesdensis (strain ATCC BAA-1260 / CGDNIH1): pyrG, CTP synthase (Q0BTX6; by sequence model)
- Haemophilus ducreyi (strain 35000HP / ATCC 700724): pyrG, CTP synthase (Q7VNV5; by sequence model)
- Haemophilus influenzae (strain 86-028NP): pyrG, CTP synthase (Q4QLL2; by sequence model)
- Haemophilus influenzae (strain ATCC 51907 / DSM 11121 / KW20 / Rd): pyrG, CTP synthase (P44341; by sequence model)
- Haemophilus influenzae (strain PittEE): pyrG, CTP synthase (A5UD28; by sequence model)
- Haemophilus influenzae (strain PittGG): pyrG, CTP synthase (A5UIK2; by sequence model)
- Hahella chejuensis (strain KCTC 2396): pyrG, CTP synthase (Q2SKX2; by sequence model)
- Halalkalibacterium halodurans (strain ATCC BAA-125 / DSM 18197 / FERM 7344 / JCM 9153 / C-125) (Bacillus halodurans): pyrG, CTP synthase (Q9K6D7; by sequence model)
- Haloarcula hispanica (strain ATCC 33960 / DSM 4426 / JCM 8911 / NBRC 102182 / NCIMB 2187 / VKM B-1755): pyrG, CTP synthase (G0HV10; by sequence model)
- Haloarcula marismortui (strain ATCC 43049 / DSM 3752 / JCM 8966 / VKM B-1809) (Halobacterium marismortui): pyrG, CTP synthase (Q5UX57; by sequence model)
- Halobacterium salinarum (strain ATCC 29341 / DSM 671 / R1): pyrG, CTP synthase (B0R6G2; by sequence model)
- Halobacterium salinarum (strain ATCC 700922 / JCM 11081 / NRC-1) (Halobacterium halobium): pyrG, CTP synthase (Q9HP32; by sequence model)
- Haloquadratum walsbyi (strain DSM 16790 / HBSQ001): pyrG, CTP synthase (Q18FG3; by sequence model)
- Halorhodospira halophila (strain DSM 244 / SL1) (Ectothiorhodospira halophila (strain DSM 244 / SL1)): pyrG, CTP synthase (A1WWZ4; by sequence model)
- Hamiltonella defensa subsp. Acyrthosiphon pisum (strain 5AT): pyrG, CTP synthase (C4K4K0; by sequence model)
- Helicobacter hepaticus (strain ATCC 51449 / 3B1): pyrG, CTP synthase (Q7VGH1; by sequence model)
- Helicobacter pylori (strain ATCC 700392 / 26695) (Campylobacter pylori): pyrG, CTP synthase (O25116; by sequence model)
- Helicobacter pylori (strain HPAG1): pyrG, CTP synthase (Q1CUG1; by sequence model)
- Helicobacter pylori (strain J99 / ATCC 700824) (Campylobacter pylori J99): pyrG, CTP synthase (Q9ZM99; by sequence model)
- Herminiimonas arsenicoxydans: pyrG, CTP synthase (A4G738; by sequence model)
- Herpetosiphon aurantiacus (strain ATCC 23779 / DSM 785 / 114-95): pyrG, CTP synthase (A9B6S7; by sequence model)
- Histophilus somni (strain 129Pt) (Haemophilus somnus): pyrG, CTP synthase (Q0I200; by sequence model)
- Hydrogenobaculum sp. (strain Y04AAS1): pyrG, CTP synthase (B4U6A9; by sequence model)
- Hydrogenovibrio crunogenus (strain DSM 25203 / XCL-2) (Thiomicrospira crunogena): pyrG, CTP synthase (Q31G66; by sequence model)
- Hyphomonas neptunium (strain ATCC 15444): pyrG, CTP synthase (Q0C195; by sequence model)
- Idiomarina loihiensis (strain ATCC BAA-735 / DSM 15497 / L2-TR): pyrG, CTP synthase (Q5R142; by sequence model)
- Jannaschia sp. (strain CCS1): pyrG, CTP synthase (Q28MG4; by sequence model)
- Janthinobacterium sp. (strain Marseille) (Minibacterium massiliensis): pyrG, CTP synthase (A6SXG2; by sequence model)
- Klebsiella pneumoniae subsp. pneumoniae (strain ATCC 700721 / MGH 78578): pyrG, CTP synthase (A6TD54; by sequence model)
- Klebsiella variicola (strain 342) (Klebsiella pneumoniae): pyrG, CTP synthase (B5XV18; by sequence model)
- Koribacter versatilis (strain Ellin345): pyrG, CTP synthase (Q1IKC9; by sequence model)
- Lactiplantibacillus plantarum (strain ATCC BAA-793 / NCIMB 8826 / WCFS1) (Lactobacillus plantarum): pyrG, CTP synthase (Q88Z76; by sequence model)
- Lactobacillus acidophilus (strain ATCC 700396 / NCK56 / N2 / NCFM): pyrG, CTP synthase (Q5FME6; by sequence model)
- Lactobacillus delbrueckii subsp. bulgaricus (strain ATCC 11842 / DSM 20081 / BCRC 10696 / JCM 1002 / NBRC 13953 / NCIMB 11778 / NCTC 12712 / WDCM 00102 / Lb 14): pyrG, CTP synthase (Q1GBQ2; by sequence model)
- Lactobacillus delbrueckii subsp. bulgaricus (strain ATCC BAA-365 / Lb-18): pyrG, CTP synthase (Q04C51; by sequence model)
- Lactobacillus helveticus (strain DPC 4571): pyrG, CTP synthase (A8YXF8; by sequence model)
- Lactobacillus johnsonii (strain CNCM I-12250 / La1 / NCC 533): pyrG, CTP synthase (Q74LG2; by sequence model)
- Lactococcus lactis subsp. lactis (strain IL1403) (Streptococcus lactis): pyrG, CTP synthase (Q9CI75; by sequence model)
- Laribacter hongkongensis (strain HLHK9): pyrG, CTP synthase (C1DCC1; by sequence model)
- Latilactobacillus sakei subsp. sakei (strain 23K) (Lactobacillus sakei subsp. sakei): pyrG, CTP synthase (Q38V48; by sequence model)
- Lawsonia intracellularis (strain PHE/MN1-00): pyrG, CTP synthase (Q1MR71; by sequence model)
- Legionella pneumophila (strain Corby): pyrG, CTP synthase (A5IB79; by sequence model)
- Legionella pneumophila (strain Lens): pyrG, CTP synthase (Q5WXA8; by sequence model)
- Legionella pneumophila (strain Paris): pyrG, CTP synthase (Q5X5Y6; by sequence model)
- Legionella pneumophila subsp. pneumophila (strain Philadelphia 1 / ATCC 33152 / DSM 7513): pyrG, CTP synthase (Q5ZWA4; by sequence model)
- Leifsonia xyli subsp. xyli (strain CTCB07): pyrG, CTP synthase (Q6AGG5; by sequence model)
- Leptospira interrogans serogroup Icterohaemorrhagiae serovar Lai (strain 56601): pyrG, CTP synthase (Q8F3J3; by sequence model)
- Leptospira interrogans serogroup Icterohaemorrhagiae serovar copenhageni (strain Fiocruz L1-130): pyrG, CTP synthase (Q72S46; by sequence model)
- Leptothrix cholodnii (strain ATCC 51168 / LMG 8142 / SP-6) (Leptothrix discophora (strain SP-6)): pyrG, CTP synthase (B1Y4K6; by sequence model)
- Levilactobacillus brevis (strain ATCC 367 / BCRC 12310 / CIP 105137 / JCM 1170 / LMG 11437 / NCIMB 947 / NCTC 947) (Lactobacillus brevis): pyrG, CTP synthase (Q03T27; by sequence model)
- Ligilactobacillus salivarius (strain UCC118) (Lactobacillus salivarius): pyrG, CTP synthase (Q1WV30; by sequence model)
- Listeria innocua serovar 6a (strain ATCC BAA-680 / CLIP 11262): pyrG, CTP synthase (Q927T4; by sequence model)
- Listeria monocytogenes serotype 4b (strain F2365): pyrG, CTP synthase (Q71WM0; by sequence model)
- Listeria monocytogenes serovar 1/2a (strain ATCC BAA-679 / EGD-e): pyrG, CTP synthase (Q8Y495; by sequence model)
- Mannheimia succiniciproducens (strain KCTC 0769BP / MBEL55E): pyrG, CTP synthase (Q65VZ8; by sequence model)
- Maricaulis maris (strain MCS10) (Caulobacter maris): pyrG, CTP synthase (Q0APT7; by sequence model)
- Maridesulfovibrio salexigens (strain ATCC 14822 / DSM 2638 / NCIMB 8403 / VKM B-1763) (Desulfovibrio salexigens): pyrG, CTP synthase (C6BWN7; by sequence model)
- Marinobacter nauticus (strain ATCC 700491 / DSM 11845 / VT8) (Marinobacter aquaeolei): pyrG, CTP synthase (A1TZ46; by sequence model)
- Mesoplasma florum (strain ATCC 33453 / NBRC 100688 / NCTC 11704 / L1) (Acholeplasma florum): pyrG, CTP synthase (Q6F0G9; by sequence model)
- Mesorhizobium japonicum (strain LMG 29417 / CECT 9101 / MAFF 303099) (Mesorhizobium loti (strain MAFF 303099)): pyrG, CTP synthase (Q98MF0; by sequence model)
- Methanocaldococcus jannaschii (strain ATCC 43067 / DSM 2661 / JAL-1 / JCM 10045 / NBRC 100440) (Methanococcus jannaschii): pyrG, CTP synthase (Q58574; by sequence model)
- Methanococcoides burtonii (strain DSM 6242 / NBRC 107633 / OCM 468 / ACE-M): pyrG, CTP synthase (Q12WH5; by sequence model)
- Methanococcus aeolicus (strain ATCC BAA-1280 / DSM 17508 / OCM 812 / Nankai-3): pyrG, CTP synthase (A6UTE4; by sequence model)
- Methanococcus maripaludis (strain DSM 14266 / JCM 13030 / NBRC 101832 / S2 / LL): pyrG, CTP synthase (Q6LYU4; by sequence model)
- Methanocorpusculum labreanum (strain ATCC 43576 / DSM 4855 / Z): pyrG, CTP synthase (A2SSJ7; by sequence model)
- Methanoculleus marisnigri (strain ATCC 35101 / DSM 1498 / JR1): pyrG, CTP synthase (A3CWS5; by sequence model)
- Methanopyrus kandleri (strain AV19 / DSM 6324 / JCM 9639 / NBRC 100938): pyrG, CTP synthase (Q8TYT7; by sequence model)
- Methanoregula boonei (strain DSM 21154 / JCM 14090 / 6A8): pyrG, CTP synthase (A7IA93; by sequence model)
- Methanosarcina acetivorans (strain ATCC 35395 / DSM 2834 / JCM 12185 / C2A): pyrG, CTP synthase (Q8TKW5; by sequence model)
- Methanosarcina barkeri (strain Fusaro / DSM 804): pyrG, CTP synthase (Q465Q4; by sequence model)
- Methanosarcina mazei (strain ATCC BAA-159 / DSM 3647 / Goe1 / Go1 / JCM 11833 / OCM 88) (Methanosarcina frisia): pyrG, CTP synthase (Q8Q0L8; by sequence model)
- Methanosphaera stadtmanae (strain ATCC 43021 / DSM 3091 / JCM 11832 / MCB-3): pyrG, CTP synthase (Q2NH50; by sequence model)
- Methanosphaerula palustris (strain ATCC BAA-1556 / DSM 19958 / E1-9c): pyrG, CTP synthase (B8GIB3; by sequence model)
- Methanospirillum hungatei JF-1 (strain ATCC 27890 / DSM 864 / NBRC 100397 / JF-1): pyrG, CTP synthase (Q2FSE6; by sequence model)
- Methanothermobacter thermautotrophicus (strain ATCC 29096 / DSM 1053 / JCM 10044 / NBRC 100330 / Delta H) (Methanobacterium thermoautotrophicum): pyrG, CTP synthase (O26519; by sequence model)
- Methanothrix thermoacetophila (strain DSM 6194 / JCM 14653 / NBRC 101360 / PT) (Methanosaeta thermophila): pyrG, CTP synthase (A0B7H6; by sequence model)
- Methylobacillus flagellatus (strain ATCC 51484 / DSM 6875 / VKM B-1610 / KT): pyrG, CTP synthase (Q1H009; by sequence model)
- Methylobacterium nodulans (strain LMG 21967 / CNCM I-2342 / ORS 2060): pyrG, CTP synthase (B8IP92; by sequence model)
- Methylobacterium radiotolerans (strain ATCC 27329 / DSM 1819 / JCM 2831 / NBRC 15690 / NCIMB 10815 / 0-1): pyrG, CTP synthase (B1M5Q9; by sequence model)
- Methylobacterium sp. (strain 4-46): pyrG, CTP synthase (B0U802; by sequence model)
- Methylocella silvestris (strain DSM 15510 / CIP 108128 / LMG 27833 / NCIMB 13906 / BL2): pyrG, CTP synthase (B8EJS8; by sequence model)
- Methylococcus capsulatus (strain ATCC 33009 / NCIMB 11132 / Bath): pyrG, CTP synthase (Q604M6; by sequence model)
- Methylorubrum extorquens (strain CM4 / NCIMB 13688) (Methylobacterium extorquens): pyrG, CTP synthase (B7KUU9; by sequence model)
- Methylorubrum populi (strain ATCC BAA-705 / NCIMB 13946 / BJ001) (Methylobacterium populi): pyrG, CTP synthase (B1Z9R0; by sequence model)
- Microcystis aeruginosa (strain NIES-843 / IAM M-2473): pyrG, CTP synthase (B0JU82; by sequence model)
- Moorella thermoacetica (strain ATCC 39073 / JCM 9320): pyrG, CTP synthase (Q2RFU8; by sequence model)
- Mus musculus (Mouse): Ctps2, CTP synthase 2 (P70303; physiological direction left-to-right; by similarity); Ctps1, CTP synthase 1 (P70698; physiological direction left-to-right; by similarity)
- Mycobacterium avium (strain 104): pyrG, CTP synthase (A0QH68; by sequence model)
- Mycobacterium bovis (strain ATCC BAA-935 / AF2122/97): pyrG, CTP synthase (P0A5U3; by sequence model)
- Mycobacterium bovis (strain BCG / Pasteur 1173P2): pyrG, CTP synthase (A1KJB5; by sequence model)
- Mycobacterium bovis (strain BCG / Tokyo 172 / ATCC 35737 / TMC 1019): pyrG, CTP synthase (C1ANX1; by sequence model)
- Mycobacterium leprae (strain Br4923): pyrG, CTP synthase (B8ZRH6; by sequence model)
- Mycobacterium leprae (strain TN): pyrG, CTP synthase (P53529; by sequence model)
- Mycobacterium marinum (strain ATCC BAA-535 / M): pyrG, CTP synthase (B2HR69; by sequence model)
- Mycobacterium sp. (strain JLS): pyrG, CTP synthase (A3Q0R1; by sequence model)
- Mycobacterium sp. (strain KMS): pyrG, CTP synthase (A1UH74; by sequence model)
- Mycobacterium sp. (strain MCS): pyrG, CTP synthase (Q1B7T3; by sequence model)
- Mycobacterium tuberculosis (strain ATCC 25177 / H37Ra): pyrG, CTP synthase (A5U357; by sequence model)
- Mycobacterium tuberculosis (strain ATCC 25618 / H37Rv): pyrG, CTP synthase (P9WHK7; by sequence model)
- Mycobacterium tuberculosis (strain CDC 1551 / Oshkosh): pyrG, CTP synthase (P9WHK6; by sequence model)
- Mycobacterium ulcerans (strain Agy99): pyrG, CTP synthase (A0PPA8; by sequence model)
- Mycolicibacterium gilvum (strain PYR-GCK) (Mycobacterium gilvum (strain PYR-GCK)): pyrG, CTP synthase (A4T9Y6; by sequence model)
- Mycolicibacterium paratuberculosis (strain ATCC BAA-968 / K-10) (Mycobacterium paratuberculosis): pyrG, CTP synthase (Q740E5; by sequence model)
- Mycolicibacterium smegmatis (strain ATCC 700084 / mc(2)155) (Mycobacterium smegmatis): pyrG, CTP synthase (A0QYQ7; by sequence model)
- Mycolicibacterium vanbaalenii (strain DSM 7251 / JCM 13017 / BCRC 16820 / KCTC 9966 / NRRL B-24157 / PYR-1) (Mycobacterium vanbaalenii): pyrG, CTP synthase (A1TA81; by sequence model)
- Mycoplasma capricolum subsp. capricolum (strain California kid / ATCC 27343 / NCTC 10154): pyrG, CTP synthase (Q48965; by sequence model)
- Mycoplasma capricolum subsp. capripneumoniae: pyrG, CTP synthase (Q93DW6; by similarity)
- Mycoplasma mycoides subsp. mycoides SC (strain CCUG 32753 / NCTC 10114 / PG1): pyrG, CTP synthase (Q6MUA3; by sequence model)
- Mycoplasmopsis pulmonis (strain UAB CTIP) (Mycoplasma pulmonis): pyrG, CTP synthase (Q98PQ3; by sequence model)
- Myxococcus xanthus (strain DK1622): pyrG, CTP synthase (Q1DDB7; by sequence model)
- Natranaerobius thermophilus (strain ATCC BAA-1301 / DSM 18059 / JW/NM-WN-LF): pyrG, CTP synthase (B2A3K5; by sequence model)
- Natronomonas pharaonis (strain ATCC 35678 / DSM 2160 / CIP 103997 / JCM 8858 / NBRC 14720 / NCIMB 2260 / Gabara) (Halobacterium pharaonis): pyrG, CTP synthase (Q3IS15; by sequence model)
- Nautilia profundicola (strain ATCC BAA-1463 / DSM 18972 / AmH): pyrG, CTP synthase (B9L7R9; by sequence model)
- Neisseria gonorrhoeae (strain ATCC 700825 / FA 1090): pyrG, CTP synthase (Q5F7G6; by sequence model)
- Neisseria gonorrhoeae (strain NCCP11945): pyrG, CTP synthase (B4RJ40; by sequence model)
- Neisseria meningitidis serogroup A / serotype 4A (strain DSM 15465 / Z2491): pyrG, CTP synthase (Q9JTK1; by sequence model)
- Neisseria meningitidis serogroup B (strain ATCC BAA-335 / MC58): pyrG, CTP synthase (Q9JYJ8; by sequence model)
- Neisseria meningitidis serogroup C (strain 053442): pyrG, CTP synthase (A9M0Y3; by sequence model)
- Neisseria meningitidis serogroup C / serotype 2a (strain ATCC 700532 / DSM 15464 / FAM18): pyrG, CTP synthase (A1KUX8; by sequence model)
- Nitratidesulfovibrio vulgaris (strain ATCC 29579 / DSM 644 / CCUG 34227 / NCIMB 8303 / VKM B-1760 / Hildenborough) (Desulfovibrio vulgaris): pyrG, CTP synthase (Q72BL2; by sequence model)
- Nitratidesulfovibrio vulgaris (strain DP4) (Desulfovibrio vulgaris): pyrG, CTP synthase (A1VDL2; by sequence model)
- Nitratidesulfovibrio vulgaris (strain DSM 19637 / Miyazaki F) (Desulfovibrio vulgaris): pyrG, CTP synthase (B8DJR8; by sequence model)
- Nitrobacter hamburgensis (strain DSM 10229 / NCIMB 13809 / X14): pyrG, CTP synthase (Q1QMJ4; by sequence model)
- Nitrobacter winogradskyi (strain ATCC 25391 / DSM 10237 / CIP 104748 / NCIMB 11846 / Nb-255): pyrG, CTP synthase (Q3SRJ8; by sequence model)
- Nitrosococcus oceani (strain ATCC 19707 / BCRC 17464 / JCM 30415 / NCIMB 11848 / C-107): pyrG, CTP synthase (Q3JCT3; by sequence model)
- Nitrosomonas europaea (strain ATCC 19718 / CIP 103999 / KCTC 2705 / NBRC 14298): pyrG, CTP synthase (O85347; by sequence model)
- Nitrosomonas eutropha (strain DSM 101675 / C91 / Nm57): pyrG, CTP synthase (Q0AD92; by sequence model)
- Nitrosospira multiformis (strain ATCC 25196 / NCIMB 11849 / C 71): pyrG, CTP synthase (Q2Y9P1; by sequence model)
- Nocardia farcinica (strain IFM 10152): pyrG, CTP synthase (Q5YY90; by sequence model)
- Nocardioides sp. (strain ATCC BAA-499 / JS614): pyrG, CTP synthase (A1SJK4; by sequence model)
- Nostoc punctiforme (strain ATCC 29133 / PCC 73102): pyrG, CTP synthase (B2IUT0; by sequence model)
- Nostoc sp. (strain PCC 7120 / SAG 25.82 / UTEX 2576): pyrG, CTP synthase (Q8YMD4; by sequence model)
- Novosphingobium aromaticivorans (strain ATCC 700278 / DSM 12444 / CCUG 56034 / CIP 105152 / NBRC 16084 / F199): pyrG, CTP synthase (Q2G6R7; by sequence model)
- Oceanobacillus iheyensis (strain DSM 14371 / CIP 107618 / JCM 11309 / KCTC 3954 / HTE831): pyrG, CTP synthase (Q8EM53; by sequence model)
- Oleidesulfovibrio alaskensis (strain ATCC BAA-1058 / DSM 17464 / G20) (Desulfovibrio alaskensis): pyrG, CTP synthase (Q310T4; by sequence model)
- Onion yellows phytoplasma (strain OY-M): pyrG, CTP synthase (Q6YPW4; by sequence model)
- Paraburkholderia phymatum (strain DSM 17167 / CIP 108236 / LMG 21445 / STM815) (Burkholderia phymatum): pyrG, CTP synthase (B2JIX2; by sequence model)
- Paraburkholderia phytofirmans (strain DSM 17436 / LMG 22146 / PsJN) (Burkholderia phytofirmans): pyrG, CTP synthase (B2SXV1; by sequence model)
- Paraburkholderia xenovorans (strain LB400): pyrG, CTP synthase (Q13X05; by sequence model)
- Paracidovorax citrulli (strain AAC00-1) (Acidovorax citrulli): pyrG, CTP synthase (A1TLT0; by sequence model)
- Paracoccus denitrificans (strain Pd 1222): pyrG, CTP synthase (A1B8D4; by sequence model)
- Paramagnetospirillum magneticum (strain ATCC 700264 / AMB-1) (Magnetospirillum magneticum): pyrG, CTP synthase (Q2W6A0; by sequence model)
- Parasynechococcus marenigrum (strain WH8102): pyrG, CTP synthase (Q7U3K4; by sequence model)
- Parvibaculum lavamentivorans (strain DS-1 / DSM 13023 / NCIMB 13966): pyrG, CTP synthase (A7HXX9; by sequence model)
- Pasteurella multocida (strain Pm70): pyrG, CTP synthase (Q9CJW9; by sequence model)
- Pectobacterium atrosepticum (strain SCRI 1043 / ATCC BAA-672) (Erwinia carotovora subsp. atroseptica): pyrG, CTP synthase (Q6D181; by sequence model)
- Pectobacterium carotovorum subsp. carotovorum (strain PC1): pyrG, CTP synthase (C6DDJ6; by sequence model)
- Pelagibacter ubique (strain HTCC1062): pyrG, CTP synthase (Q4FM39; by sequence model)
- Pelobacter propionicus (strain DSM 2379 / NBRC 103807 / OttBd1): pyrG, CTP synthase (A1APF9; by sequence model)
- Pelodictyon phaeoclathratiforme (strain DSM 5477 / BU-1): pyrG, CTP synthase (B4SAT4; by sequence model)
- Pelotomaculum thermopropionicum (strain DSM 13744 / JCM 10971 / SI): pyrG, CTP synthase (A5CYA0; by sequence model)
- Phenylobacterium zucineum (strain HLK1): pyrG, CTP synthase (B4RBW5; by sequence model)
- Photobacterium profundum (strain SS9): pyrG, CTP synthase (Q6LMT0; by sequence model)
- Photorhabdus laumondii subsp. laumondii (strain DSM 15139 / CIP 105565 / TT01) (Photorhabdus luminescens subsp. laumondii): pyrG, CTP synthase (Q7N836; by sequence model)
- Phytoplasma australiense: pyrG, CTP synthase (B1VAI9; by sequence model)
- Picosynechococcus sp. (strain ATCC 27264 / PCC 7002 / PR-6) (Agmenellum quadruplicatum): pyrG, CTP synthase (B1XMC5; by sequence model)
- Picrophilus torridus (strain ATCC 700027 / DSM 9790 / JCM 10055 / NBRC 100828 / KAW 2/3): pyrG, CTP synthase (Q6L1K7; by sequence model)
- Polaromonas naphthalenivorans (strain CJ2): pyrG, CTP synthase (A1VLH3; by sequence model)
- Polaromonas sp. (strain JS666 / ATCC BAA-500): pyrG, CTP synthase (Q128E7; by sequence model)
- Polynucleobacter asymbioticus (strain DSM 18221 / CIP 109841 / QLW-P1DMWA-1) (Polynucleobacter necessarius subsp. asymbioticus): pyrG, CTP synthase (A4SXE7; by sequence model)
- Polynucleobacter necessarius subsp. necessarius (strain STIR1): pyrG, CTP synthase (B1XUS0; by sequence model)
- Porphyromonas gingivalis (strain ATCC 33277 / DSM 20709 / CIP 103683 / JCM 12257 / NCTC 11834 / 2561): pyrG, CTP synthase (B2RKS1; by sequence model)
- Porphyromonas gingivalis (strain ATCC BAA-308 / W83): pyrG, CTP synthase (Q7MWR7; by sequence model)
- Prochlorococcus marinus (strain AS9601): pyrG, CTP synthase (A2BTS1; by sequence model)
- Prochlorococcus marinus (strain MIT 9211): pyrG, CTP synthase (A9BDD9; by sequence model)
- Prochlorococcus marinus (strain MIT 9215): pyrG, CTP synthase (A8G7J4; by sequence model)
- Prochlorococcus marinus (strain MIT 9301): pyrG, CTP synthase (A3PFH8; by sequence model)
- Prochlorococcus marinus (strain MIT 9303): pyrG, CTP synthase (A2CDX8; by sequence model)
- Prochlorococcus marinus (strain MIT 9312): pyrG, CTP synthase (Q317V2; by sequence model)
- Prochlorococcus marinus (strain MIT 9313): pyrG, CTP synthase (Q7V3W8; by sequence model)
- Prochlorococcus marinus (strain MIT 9515): pyrG, CTP synthase (A2BZ76; by sequence model)
- Prochlorococcus marinus (strain NATL1A): pyrG, CTP synthase (A2C5F9; by sequence model)
- Prochlorococcus marinus (strain NATL2A): pyrG, CTP synthase (Q46I97; by sequence model)
- Prochlorococcus marinus (strain SARG / CCMP1375 / SS120): pyrG, CTP synthase (Q7V9I0; by sequence model)
- Prochlorococcus marinus subsp. pastoris (strain CCMP1986 / NIES-2087 / MED4): pyrG, CTP synthase (Q7UZH7; by sequence model)
- Prosthecochloris aestuarii (strain DSM 271 / SK 413): pyrG, CTP synthase (B4S3A5; by sequence model)
- Proteus mirabilis (strain HI4320): pyrG, CTP synthase (B4EUF6; by sequence model)

These participants make up RHEA:16597: UTP + NH4(+) + ATP = CTP + ADP + phosphate + 2 H(+)
Cross-references: EcoCyc RXN-14325; MetaCyc RXN-14325; KEGG R00571
Comment: RHEA:16597 part of RHEA:26426 (part 2 of 3)
